# Cu+
KEGG compound C22423
Also called: Copper(1+); Cuprous ion

[Properties]
  Formula: Cu
  Exact mass: 62.9296
  Mol weight: 63.55

[Reactions]
  4 Cu+ + 4 H+ + Oxygen <=> 4 Cu2+ + 2 H2O (R12925, EC 1.16.3.4)

[Cross-references]
  CAS: 17493-86-6
  PubChem: 497619782
  PDB-CCD: CU1[PDBj]
